MNXR204174: reaction in the MetaNetX namespace

Reaction: hydrogencarbonate + 5-amino-1-(5-phospho-D-ribosyl)imidazole + ATP = ADP + 5-amino-1-(5-phospho-D-ribosyl)imidazole-4-carboxylate + phosphate
Mass and charge balanced.

The same reaction in each source database:
- VMH AIRC4: ATP + 5-amino-1-(5-phospho-D-ribosyl)imidazole + Bicarbonate => h + ADP + hydrogenphosphate + 5-amino-1-(5-phospho-D-ribosyl)imidazole-4-carboxylate
